Oxalyl-CoA (cpd00262) in ModelSEED biochemistry

formula C23H31N7O19P3S, charge -5, mass 835.0; SMILES CC(C)(COP(=O)([O-])OP(=O)([O-])OC[C@H]1O[C@@H](n2cnc3c(N)ncnc32)[C@H](O)[C@@H]1OP(=O)([O-])[O-])[C@@H](O)C(=O)NCCC(=O)NCCSC(=O)C(=O)[O-]; InChIKey QVXMZFTWJVBUHP-IBOSZNHHSA-I

Synonyms: CoA-oxalate; oxalyl-CoA pentaanion; oxalyl-coenzyme A(5-)

KEGG C00313; MetaCyc OXALYL-COA; ChEBI 57388; BiGG oxalcoa

Formed in:
- NADP + CoA + Glyoxalate <=> NADPH + H+ + Oxalyl-CoA (rxn00326, EC 1.2.1.17)
- ATP + CoA + Oxalate <=> PPi + AMP + Oxalyl-CoA (rxn01135, EC 6.2.1.8)
- Succinyl-CoA + Oxalate <=> Succinate + Oxalyl-CoA (rxn01136, EC 2.8.3.2)
- Oxalate + Formyl-CoA <=> Formate + Oxalyl-CoA (rxn05044, EC 2.8.3.16)
- Acetyl-CoA + Oxalate <=> Acetate + Oxalyl-CoA (rxn40364, EC 2.8.3.19)
- CoA + H+ => Oxalyl-CoA + L-2,3-Diaminopropionate (rxn48111, EC 2.3.1.58)
Consumed in:
- H+ + Oxalyl-CoA <=> CO2 + Formyl-CoA (rxn01395, EC 4.1.1.8)
- H+ + Oxalyl-CoA + L-2,3-Diaminopropionate <=> CoA + N3-Oxalyl-L-2,3-diaminopropanoate (rxn02940, EC 2.3.1.58)